# Estra-1,3,5(10)-triene-3,16beta-diol
KEGG compound C15261
Also called: 16beta-Estradiol

Properties:
- Formula: C18H24O2
- Exact mass: 272.1776
- Mol weight: 272.382

Cross-references:
- PubChem: 17396258
- ChEBI: 79763
- NIKKAJI: J39.550A
